Regulon: ISW2 regulon
Organism: Saccharomyces cerevisiae S288c
Source: YEASTRACT+
Targets: 1209 genes: 0 with DNA binding evidence, 1209 with expression evidence, 0 with both
Sign: positive means that the factor raises the gene's expression
Systematic name: YOR304W
Product: DNA translocase

Microarray analysis - WT vs TF Deletion (indirect evidence; Reimand 2010, PMID 20385592). Strain BY4741; S288C; R1158. Condition: Standard YPD conditions Dataset ewxtracted from The Longhorn Array Database (LAD). Transcription factor gene deletion. Genes positively regulated (666):
PAU8, SEO1, YAL064W-B, PHO3, TEF2, TPS1, ADH5, SLI15, TOS1, SSE2, YBR178W, PGI1, YBR197C, MCM7, KTR3, NGR1, YBR220C, PDB1, PCS60, YBR225W, ARC40, VVS1, ALG7, ARO4, SSH1,
SNF5, MAL31, YBR300C, HMLALPHA1, YCL065W, MGR1, FUS1, LEU2, NFS1, ILV6, ADY2, PGK1, YCR013C, YCR023C, MATALPHA1, YCR041W, RRT12, YCR049C, ARE1, YCR050C, THR4, PAT1, PTC6, TUP1, ABP1,
PAU3, RDS1, AAD3, SSB1, GGC1, BPL1, PPH21, SNA4, PHO2, BDF2, YDL038C, SLM3, RPL4B, IPT1, SED1, RLI1, TMS1, TMN2, VBA4, SAC6, HOM2, SSY1, SEC1, YDR187C, CCT6,
NUP42, MSC2, TCP1, HEM1, LYS4, EXG2, AKR1, YDR274C, PMT7, GIC2, TFB1, SWA2, GPI8, YDR338C, YDR341C, HXT6, HXT3, PAL1, YPS7, EFT2, CIN10, NPL3, PHO8, ITR1, SAM2,
PSP1, YDR541C, PAU10, YDR544C, NPR2, PCM1, AFG1, GLY1, GDA1, ANP1, URA3, MMS21, PMI40, FMP52, YND1, ISC1, GCD11, SAH1, HOM3, HIS1, FCY2, FCY21, ILV1, BOI2, RSP5,
GDI1, YER152C, OXA1, PAB1, CCA1, PDA1, YRF1-2, YFL068W, YFL067W, YFL063W, AAD6, OTU1, TUB2, FRS2, MDJ1, YFL012W, SAD1, YFR006W, GCN20, YFR018C, CSS2, DUG1, RET2, YFR056C, IRC7,
PAU11, HXK2, GUS1, VRG4, SIP2, GPI10, FLC3, RMD9, MF(ALPHA)2, HNM1, GEP7, SDS23, MST27, HEM2, YGL039W, SCW11, STT3, ERG4, PEX31, CAX4, ART5, PDC6, TPC1, TEL2, PCP1,
VMA21, ASN2, CBF2, CYS4, CHO2, YIP1, YGR176W, TYS1, CRH1, HIP1, TDH3, ADE3, ZPR1, CPD1, ENO1, SCW4, BGL2, ZUO1, BIO2, MAL13, YRF1-3, YHL050C, YHL049C, ARN2, EFM1,
GUT1, RIM101, RIM4, AIM17, DUR3, STE20, MRP4, LAG1, NEM1, DED81, THR1, RPN1, ERC1, PUT2, MSC7, NCP1, SSZ1, TRM5, DMA1, EPT1, YCK1, CHS7, DSE2, ENO2, GND1,
GPI16, PTH1, ERG9, SCH9, YHR210C, FLO5, YHR213W, YHR214W, YHR214W-A, IMD2, YHR217C, YHR219W, PAU14, YIL175W, YIL174W, IMA3, CSS1, SUC2, RRD1, ATG32, SIM1, QDR1, PRM5, POR2, SLM1,
ICE2, AVT7, YIL055C, SYG1, CST6, BCY1, YKE4, YIA6, PAN1, YIR016W, PAU1, REE1, MNN11, HSP150, CIS3, YAK1, LCB3, AIM23, YJL118W, GSH1, YJL017W, SAG1, TDH2, YJR020W, MLO127,
SSC1, TAH11, CBF1, MIR1, IME1, TDA4, STE24, ATP2, YJR124C, MNS1, MET5, PMT4, YJR146W, HMS2, BAT2, YJR149W, DAN4, HXT16, YKL223W, SAC1, PTK1, STE3, YKL177W, ZRT3, PIR1,
PIR3, YKL162C-A, AVT3, PRR1, BUD2, TEF4, NUP100, FBA1, NUP120, DCW1, IXR1, PUT3, LAC1, AUR1, TOF2, YKR012C, PRY2, UTH1, NAP1, YSR3, TIF1, YKR073C, MSA2, SRP40, PTR2,
GEX2, YLL067C, YLL066C, MHT1, GRC3, FRA1, SSA2, POM33, DPS1, PSR1, DNM1, AAT2, ADE16, SMF3, AFB1, YLR041W, PDC1, FRE8, SHM2, FRS1, GAL2, EMP70, GAA1, ALT1, CHA4,
MSL5, YPS3, USB1, CKI1, PDC5, SLS1, ACF2, ACS2, YLR177W, SAM1, TOS4, SKG3, ENT2, TUB4, ECM22, YEF3, YSH1, CTS1, YLR302C, MET17, ACO1, NKP2, NMA1, JIP3, MID2,
VRP1, YLR339C, RPP0, TAL1, ELO3, YLR374C, STP3, SEC61, YLR379W, CSR1, CCW14, SPP382, IMD3, MRPL4, HMG2, SST2, YLR463C, YRF1-4, YRF1-5, YML133C, ERO1, ERG13, PHO84, NDI1, NAB6,
UFO1, ALO1, TUB1, DAK1, CMP2, IMD4, AMD1, NDC1, USA1, NSE5, UBX2, ANY1, SEC59, ERG5, MSN2, MCM1, SEC14, ADH3, AIP1, PGM2, ILV2, RIM11, YMR155W, MME1, CEP3,
ALD3, ALD2, EAR1, TOM40, PFK2, ERG12, GAS3, FMP42, BCH1, ZRC1, FAA4, ROY1, DSK2, RIT1, LCB1, ADH2, YMR317W, FET4, ERR3, YNL337W, DDI2, SNZ2, EGT2, KRE1, VNX1,
MCK1, CLA4, MID1, CAF40, SEC21, WSC2, PRM1, MET2, LYP1, YIF1, NRD1, SLA2, ZWF1, LAP3, ADE12, ALG9, WHI3, YNL190W, TDA7, SKO1, INN1, MEP2, NAF1, DMA2, YNL115C,
EOS1, MLF3, SUN4, YDJ1, POR1, MSG5, BCL1, CRZ1, HDA1, YNL019C, PUB1, SPO1, SEC12, ALG12, YNR042W, AGA1, FPK1, HOL1, BIO3, DSE4, YNR071C, HXT17, COS10, PAU6, YNR077C,
YOL166C, AAD15, BDS1, ENB1, IMA2, HXT11, MCH4, WSC3, ADH1, PRS5, GPD2, ARG1, SPE2, GAL11, GAS5, MDM38, TAT2, TOS7, IRC10, PLB3, SLG1, AUS1, RTS1, ROD1, AHC1,
STI1, MSA1, ALG8, NRT1, TGL5, LPX1, OST3, YVC1, RIO1, THI80, LAS17, MCA1, DED1, MCT1, HER1, MKK1, SRL1, YOR248W, OSW1, PAC1, VPH1, YOR292C, BUD7, ISW2, MCH5,
SLY41, FAA1, PMT3, LDB19, FRT1, YOR325W, SCD5, MRS2, ALA1, TEA1, PYK2, MEK1, GDS1, AMF1, RDR1, FRE3, FIT2, FRE5, FEX1, ERR1, YRF1-7, PAU22, ERR2, FEX2, FUM1,
THI21, CLN2, YPL247C, FAS2, FLC1, PGC1, TPK2, NAB3, POS5, MF(ALPHA)1, MRN1, PPQ1, TRE1, YPL162C, PXA1, KES1, UME1, TBF1, SSE1, SSU1, GPI2, RGL1, TIM50, LGE1, DIG1,
CAM1, SSN3, PMA2, SVL3, PHO85, ERG10, MET12, HST2, CMR3, TIF6, YME1, YPR027C, SMK1, UBA3, TKL1, DIB1, PIN3, KRE6, PTA1, ERV46, CDC24, CLN3, CDC19, FUN19, PMT2,
FUN26, CCR4, TPD3, SYN8, DEP1, CYS3, MDM10, SSA1, KTD1, DFP2, YAR062W, YAR064W, YAR068W, YBL112C, YBL100C, YBL083C, ALG3, PIN4, HEK2, SCT1, MNN2, OLA1, CDS1, RPL4A, EDS1,
CSG2, QDR3, TIP1, TAT1, LAS21, TDH1, LYS20, IMP21, YGR109W-A, YIL171W, YIL082W-A, LYS21, GIP2, HXT12, YAL069W, YIL082W

Microarray analysis - WT vs TF Deletion (indirect evidence; Reimand 2010, PMID 20385592). Strain BY4741; S288C; R1158. Condition: Standard YPD conditions Dataset ewxtracted from The Longhorn Array Database (LAD). Transcription factor gene deletion. Genes negatively regulated (543):
YBR090C, TIM12, YBR096W, CMD1, YBR137W, YSY6, ARL1, SEC66, RPS6B, RPL21A, AIM4, ERV15, GPX2, DUT1, SRB6, RIB5, SHG1, MIC12, MRPL37, MRPL27, FYV5, POF1, GRX1, MXR2, CWH36,
MRPL32, HTL1, RIM1, YCR043C, TAH1, IMG2, AHC2, YCR090C, HMRA1, YCR097W-A, OST4, NHP2, MGT1, ARF1, RPL35A, RPL41A, DLD2, RPL35B, RDI1, RPL41B, STF1, EXP1, SRP14, RPS16B, RPP1A,
RPL31A, UBC9, RPS29B, MRP10, PRP11, GPM2, YDL011C, YRB1, EMC10, TGL2, AIM7, RPS13, PAA1, SSS1, RRP1, MRX14, DPB4, RUB1, MTQ2, TAF10, CSN9, CAB5, YDR209C, CPP2, HTB1,
HTA1, GLO2, PHM6, HNT2, TIM11, SKP1, IRC3, MRX8, FCF1, CNL1, FRQ1, ATP17, LSM6, YDR396W, NCB2, HPT1, RPS17B, RPS18A, GUK1, MFA1, RPL27B, CWC21, RPL37B, SMT3, GRX2,
QCR7, IES6, MNN1, NOP16, PRE1, SBH2, CHZ1, MXR1, CAJ1, ISD11, RSM18, GPP2, TDA2, VTC1, RAD51, LSM4, RPL23B, VFA1, RPS26B, MAG1, LSM5, RPL22B, STE2, BUD27, SMX2,
LOC1, MIC19, RPL29, YFR035C, CDC26, ANK1, TAN1, EMC4, YGL230C, MTC3, COX13, RPS26A, RPL28, YGL102C, MMS2, MPC1, RPB9, HOP2, AGA2, RPL24A, RPL30, MPO1, LEU1, VMA7, THG1,
RPS25A, POP6, RPL26B, ACB1, SCM4, SPT4, YGR064W, RPL11B, CLB1, RPS23A, PRE9, RPL24B, TIM13, YGR182C, CIR1, TRX2, RSM27, MPC3, TNA1, RTT102, PXR1, RPS20, RPL14B, TIM10, RPL27A,
RPS27B, CUP1-1, YHR054C, CUP1-2, NOP10, LRP1, LSM12, SPL2, RPL42B, RPC10, MRPL6, BAT1, AIM20, RPL40A, REV7, TPM2, RPL16A, RRT14, RPS24B, RPL34B, APQ12, EMC5, SNL1, BAR1, YIL014C-A,
TIR3, URM1, NAS2, BET1, CFD1, IST3, SEC11, LYS1, RPS22A, BUD19, QCR8, RPA34, RPS21B, ALB1, RPC17, COX16, LSM8, YJR023C, BNA1, ISY1, RPA12, HAM1, TMH11, STE18, YJR087W,
RPL43B, SOD1, TIM8, MGM101, URA1, YRA2, STE6, YKT6, YKL169C, ELF1, RPS27A, RPC25, MRPL31, CMC1, SHE2, SRP21, OAC1, VPH2, UTP11, YKL069W, YNK1, YET1, YKL063C, BLI1, TOA2,
MDM35, CSE4, NFU1, CAP1, SFT1, RPL14A, MRP17, NTR2, DID2, RPS21A, AIM29, RPL40B, LDB18, UBI4, EMC6, COX17, SDO1, SNF7, COX12, TRX1, EMA19, FCF2, RPL22A, BUD28, SND2,
SPC3, FYV7, LCL2, YLR125W, SMD3, YLR159W, RPS31, UPS2, APS1, RPL37A, YKE2, QRI5, RSA3, YLR225C, SSP120, VPS63, YPT6, TMA7, RPS28B, SMD2, RPS30A, SEC72, HRI1, UBC12, RPL38,
RPS25B, YLR334C, RPL26A, DIC1, YLR349W, GRX8, RPS22B, RPS29A, COX8, VPS33, DUS4, RPL31B, RPN13, TSR2, LSM3, GMC2, YLR456W, YML131W, COX14, YML108W, GIM5, YML084W, ATP18, CFF1, BET5,
RPL6A, HUG1, SPC2, RCF1, RPS18B, RPS17A, RAD33, MRPL39, YPT7, AIM34, UBC7, IMP2, YET2, YMR046W-A, FAR3, SAM37, TVP18, ABF2, SDD2, MED11, PKR1, JLP2, CIN4, IMP1, MRPS17,
MRPL24, YMR193C-A, RPL36A, MRPL44, RPS10B, TRI1, TAF9, RPL20A, YMR245W, COX7, TIF11, SAP30, MRPL33, LIP1, YME2, YNL319W, MRPS18, RPS19B, LTO1, ATX1, GIS2, SUI1, YNL228W, PEX17, MRX7,
YNL208W, YNL184C, RPS3, RPL42A, IGO1, YNL150W, PGA2, LSM7, YNL146W, SRV2, FPR1, YNL114C, CYB5, NOP15, YNL109W, YNL108C, SWS2, TOM7, SNI445, GPI15, HHT2, HHF2, SWM2, CSE2, MRPL50,
MPP6, CPR8, HUB1, RSM19, CSS3, PSF3, NOP8, RIB4, VPS68, RPL25, MDH2, RPS19A, ZEO1, INO4, TRM10, REX4, ATP19, SDH5, RIB2, RPS15, MIM1, UTP23, TSR3, HSP10, SFM1,
IRC23, TOM6, BUD21, VPS21, ARF3, RPS7A, RPS30B, HIS3, YOR203W, RPB10, RPB8, YOR225W, ISU2, RPL33B, DFR1, TMA16, NAT5, CDC31, RBL2, CAF20, YOR277C, YOR283W, RDL1, RDL2, RRP36,
RPS10A, RRS1, UAF30, BIL1, RRG7, RPL20B, SNC2, SNX3, RPS12, YOR389W, YPL278C, ATP15, RPL36B, YAR1, CHP1, NIP7, GUP2, RTC6, CBC2, PPT2, POC4, RPL33A, YPL142C, SPC29, CAR1,
MSD1, INA17, RPS6A, RPL21B, YPL071C, VPS28, GRX5, ARL3, SGF11, ELC1, MET31, EGD1, MRPS16, RET3, HAT1, SUT2, DSS4, ATP20, RPL43A, YPR044C, YPR050C, MAK3, NHP6A, YPR053C, FCY1,
YPR071W, LTP1, YPR127W, YPR172W, ECM1, SPC72, BOL3, YAL045C, GCV3, POP5, SNC1, MIX23, BNA4, RPL32, SCS22, MRP21, RPL23A, PRX1, YBL062W, IAI11, SEC17, ECM13, MRPL16, YBL028C, RPL19B,
LSM2, POP8, LDB7, HTA2, HTB2, NTH2, HHF1, HHT1, YBR013C, GRX7, YBR053C, YBR062C, NRG2, ALG14, RPL19A, ICS3, LOG1, YER087C-A
